ADRA1A: pathway-derived functional interactions
Reactome functional interaction network. Organism: Homo sapiens.

ADRA1A is acted on by [catalysis, shared input] CYSLTR1, CYSLTR2.
ADRA1A is acted on by [expression control] CREB1, SP1, TFAP2A.
ADRA1A is functionally linked, without direction, to [same complex, shared input] GNA11, GNA12, GNA13, GNA14, GNA15, GNAQ, GNB1, GNG2.
ADRA1A is functionally linked, without direction, to [shared input] ADRA1B, ADRA1D.